# citronellyl-CoA dehydrogenase (PA1535)

Organism: Pseudomonas aeruginosa PAO1
Location: Cytoplasmic
General function: oxidation-reduction process, metabolic process, terpene catabolic process
Specific function: citronellyl-CoA dehydrogenase activity, oxidoreductase activity, acting on the CH-CH group of donors, acyl-CoA dehydrogenase activity, flavin adenine dinucleotide binding, citronellyl-CoA dehydrogenase activity

## Reactions
a 2,3,4-saturated fatty acyl CoA + an oxidized electron-transfer flavoprotein + H + => a trans-2-enoyl-CoA + a reduced electron-transfer flavoprotein
a 2,3,4-saturated fatty acyl CoA + an oxidized electron-transfer flavoprotein + H+ => a trans-2-enoyl-CoA + a reduced electron-transfer flavoprotein

## Gene Ontology
Function: citronellyl-CoA dehydrogenase activity; oxidoreductase activity, acting on the CH-CH group of donors; acyl-CoA dehydrogenase activity; flavin adenine dinucleotide binding; citronellyl-CoA dehydrogenase activity
Process: oxidation-reduction process; metabolic process; terpene catabolic process